Regulator: ERCC5
Type: protein
Organism: Homo sapiens
Identifier: P28715
Protein name: DNA excision repair protein ERCC-5

Targets:
- ERCC5 up-regulates Nucleotide-excision_repair (phenotype) (indirect). PMID 24086043
- ERCC5 stabilizes ERCC2 by binding. PMID 20840796